Automatic matches of the figure's words to Homo sapiens gene names (unchecked): AHR, AHRR, ARNT

Caption: The AhR signaling pathway. Induction of AhR signaling requires binding of a ligand, allowing the AhR complex to translocate into the nucleus and initiate transcriptional events. Gene products such as the AhR repressor protein (AhRR) and the cytochrome P450 enzyme CYP1A1 suppress AhR signaling by acting as a direct antagonist to the AhR (dotted line) or by metabolizing AhR ligands (red arrow). AhREs aryl hydrocarbon responsive elements, ARA9 AhR-associated protein 9, ARNT AhR receptor nuclear translocator, HATs histone acetyltransferases, HMTs histone methyltransferases, Hsp90 heat-shock protein 90, XAP2 X-associated protein 2.
Paper: Regulation of Intestinal Stem Cell Stemness by the Aryl Hydrocarbon Receptor and Its Ligands. Paul J. Wisniewski, et al. Front Immunol. 2021;12:638725. PMC7988095, F2
Pathway figure: AhR signaling pathway
